TAF12 (SGD:S000002552)
Organism: Saccharomyces cerevisiae S288C
Type: Gene Ontology causal activity model

Annotated activities:
- TAF12 has RNA polymerase II-specific DNA-binding transcription factor binding; input GAL4 [physical interaction: PMID 12501245]
- TAF12 has RNA polymerase II-specific DNA-binding transcription factor binding [direct assay: PMID 12501245]
- TAF12 has TBP-class protein binding [direct assay: PMID 10751405]
- TAF12 has chromatin binding [direct assay: PMID 10817999]
- TAF12 has molecular adaptor activity [mutant phenotype: PMID 9674426]
- TAF12 acts in chromatin organization [mutant phenotype: PMID 9674426]
- TAF12 acts in RNA polymerase II preinitiation complex assembly [mutant phenotype: PMID 12600943]
- TAF12 acts in transcription by RNA polymerase II [mutant phenotype: PMID 10751405]
Other statements:
- TAF12 (part of SAGA complex) [direct assay: PMID 9674426]
- TAF12 (part of SLIK (SAGA-like) complex) [direct assay: PMID 12446794]
- TAF12 (part of transcription factor TFIID complex) [direct assay: PMID 15448131]